Pathway figure: Rho GTPases as regulators of mitosis and cytokinesis in mammalian cells
Paper: Rho GTPases as regulators of mitosis and cytokinesis in mammalian cells. Megan Chircop. Small GTPases. 2014;5:e29770. PMC4160341
Candidate Homo sapiens genes, from OCR of the figure and alias matching: RHOA, CDK1, PAK1, ECT2, ARHGEF7

Caption: Figure 3. Spatial regulation of the signaling pathways mediated by Rho GTPases during the ingression phase of cytokinesis. Upon anaphase onset, the site of the division plane is established. This involves in-part the interaction between the centralspindlin complex and Ect-2, which is facilitated by phosphorylation, and occurs at the central spindle and/or midzone. RhoA is subsequently recruited to the equator of the cell cortex where its activation is tightly regulated. Its activity is confined to a narrow zone (defining the division plane) by several Rho GEFs (GEF-H1, Myo-GEF) and GAPs (p190RhoGAP, MP-GAP). At the same time, cell cortex localized Rac1 is maintained in an inactive state by MgcRacGAP to inhibit the formation of Arp2/3-mediated branched actin filaments. However, this pathway may be active at the polar regions to allow for cell elongation. At the equatorial cell cortex, RhoA activates the effectors, mDia1 for linear actin filament polymerization, as well as the kinases, MLCK, ROCK, and citron kinase, to activate myosin II. The outcome is assembly and activation of the actin-myosin II contractile ring to mediate membrane ingression. Anillin and septin proteins maintain all furrow components within this narrow zone for efficient and complete membrane ingression.
